MNXR115539: tentoxilysin

Reaction: a tentoxilysin substrate + H2O = 2 H(+) + 2 C-terminal proteinogenic amino-acid residue
Mass and charge balanced.
EC numbers: 3.4.24.68 (tentoxilysin)

The same reaction in each source database:
- MetaCyc 3.4.24.68-RXN: a tentoxilysin substrate + H2O => 2 a peptide + 2 H+
